# PDE3A-PDE3B complex

Organism: Homo sapiens
Source: CORUM
Cell line: HEK293 cells, HCT116 cells
Purification: far western blotting; mass spectrometry studies of complexes; flag tag
Reference: PMID 33961781

PDE3B, one of several enzymes which hydrolyze cAMP and cGMP, is expressed in cells of importance for the regulation of energy homeostasis, including adipocytes, hepatocytes, hypothalamic cells and beta cells. It has been shown, using PDE3 inhibitors and gene targeting approaches in cells and animals, that altered levels of PDE3B result in a number of changes in the regulation of glucose and lipid metabolism and in overall energy homeostasis (PMID: 22001403). PDE3A plays an important role in the regulation of cyclic adenosine monophosphate (cAMP)-mediated intracellular signaling in cardiac myocytes and platelets. PDE3A hydrolyzes cAMP, which results in a decrease in intracellular cAMP levels and leads to platelet activation (PMID: 33249558). PDE3A was found to interact with PDE3B (PMID: 33961781).

Subunits (2):
- PDE3B (phosphodiesterase 3B): cGMP-inhibited 3',5'-cyclic phosphodiesterase 3B
- PDE3A (phosphodiesterase 3A): cGMP-inhibited 3',5'-cyclic phosphodiesterase 3A

Functions: 3',5'-cGMP-inhibited cyclic-nucleotide phosphodiesterase activity; platelet activation; energy homeostasis
Drugs: Cilostazol (Pletal), a drug for relief of symptoms of intermittent claudication, potently inhibits cyclic nucleotide phosphodiesterase type 3 (PDE3) and moderately inhibits adenosine uptake. It elevates extracellular adenosine concentration, by inhibiting adenosine uptake, and combines with PDE3 inhibition to augment inhibition of platelet aggregation and vasodilation while attenuating positive chronotropic and inotropic effects on the heart. In the presence of exogenous adenosine, the combination of cilostazol and dipyridamole synergistically increased intra-platelet cAMP. In whole blood, cilostazol and dipyridamole synergistically inhibited collagen- and ADP-induced platelet aggregation in vitro (PMID: 15243309). The activities of PDE1C, 3A, and 3B were directly inhibited by amlexanox (PMID: 32504661).
